Ms4a2: innate immunity interactions
Curated in InnateDB. Organism: Mus musculus.

Gata1 interacts with Ms4a2 (physical association; Ms4a2 dna). unspecified method, PMID 12496417; chromatin immunoprecipitation assay, stem cell, embryonic stem cell line, PMID 20065294
Ms4a2 interacts with Clock (physical association; Ms4a2 dna). chromatin immunoprecipitation assay, mast cell, bone marrow, PMID 24060274
Ms4a2 interacts with Gata2 (physical association; Ms4a2 dna). chromatin immunoprecipitation assay, stem cell, embryonic stem cell line, PMID 20065294
Ms4a2 interacts with Zfpm1 (physical association; Ms4a2 dna). chromatin immunoprecipitation assay, stem cell, embryonic stem cell line, PMID 20065294
Mta2 interacts with Ms4a2 (physical association; Ms4a2 dna). chromatin immunoprecipitation assay, stem cell, embryonic stem cell line, PMID 20065294